MNXR94828: 2 phenylethanol reversible transport

Reaction: 2-phenylethanol [side 1] = 2-phenylethanol [side 2]
Mass and charge balanced. Transport between compartments.
Compounds:
- 2-phenylethanol (MNXM2476; chebi:49000), C8H10O, charge 0, SMILES OCCC1=CC=CC=C1

The same reaction in each source database:
- BiGG 2PHETOHt (2 phenylethanol reversible transport): 2 phenylethanol C8H10O [cytosol] = 2 phenylethanol C8H10O [extracellular]
- BiGG 2PHETOHtm (2 phenylethanol reversible transport mitochondrial): 2 phenylethanol C8H10O [cytosol] = 2 phenylethanol C8H10O [mitochondrion]
- BiGG EX_2phetoh_e (2 phenylethanol exchange): 2 phenylethanol C8H10O [model boundary] = 2 phenylethanol C8H10O [extracellular]
- ModelSEED rxn13196 (2-phenylethanol reversible transport; 2PHETOHt): 2-phenylethanol [outside] = 2-phenylethanol [inside]
- ModelSEED rxn13197 (2-phenylethanol reversible transport, mitochondrial; 2-phenylethanol reversible transport; 2PHETOHtm): 2-phenylethanol [outside] = 2-phenylethanol [inside]
